Organism: Legionella pneumophila subsp. pneumophila (strain Philadelphia 1 / ATCC 33152 / DSM 7513)

Member: tRNA-cytidine(32) 2-sulfurtransferase, gene ttcA (lpg0698), UniProt Q5ZXN3, EC 2.8.1.-
  cytidine(32) in tRNA + S-sulfanyl-L-cysteinyl-[cysteine desulfurase] + AH2 + ATP => 2-thiocytidine(32) in tRNA + L-cysteinyl-[cysteine desulfurase] + A + AMP + diphosphate + H(+) [RHEA:57048]
  Cofactors: Mg(2+), [4Fe-4S] cluster
  Location: Cytoplasm
  Function: Catalyzes the ATP-dependent 2-thiolation of cytidine in position 32 of tRNA, to form 2-thiocytidine (s(2)C32). The sulfur atoms are provided by the cysteine/cysteine desulfurase (IscS) system.
  Evidence for the pathway: by sequence model

Pathway: tRNA modification in Legionella pneumophila subsp. pneumophila (strain Philadelphia 1 / ATCC 33152 / DSM 7513).
